Reaction: alpha-D-galactose 6-phosphate + D-glucose = lactose 6-phosphate + 2 H(+) + H2O
Mass and charge balanced.
Compounds:
- alpha-D-galactose 6-phosphate (MNXM1103987; chebi:47944), C6H13O9P, charge 0, SMILES O=P(O)(O)OC[C@H]1O[C@H](O)[C@H](O)[C@@H](O)[C@H]1O
- D-glucose (MNXM1364061; chebi:4167), C6H12O6, charge 0, SMILES OC[C@H]1OC(O)[C@H](O)[C@@H](O)[C@@H]1O
- lactose 6-phosphate (MNXM1106813; chebi:79080), C12H21O14P, charge -2, SMILES O=P([O-])([O-])OC[C@H]1O[C@@H](O[C@H]2[C@H](O)[C@@H](O)C(O)O[C@@H]2CO)[C@H](O)[C@@H](O)[C@H]1O
- H(+) (MNXM1; mnx:PROTON), H, charge 1, SMILES [H+]
- H2O (WATER; mnx:WATER), H2O, charge 0, SMILES [H]O[H]

The same reaction in each source database:
- BiGG: D-Glucose + D-Galactose 6-phosphate = H2O H2O + Lactose-6-phosphate
- MetaCyc: lactose 6'-phosphate + H2O => D-galactopyranose 6-phosphate + D-glucopyranose
- ModelSEED: H2O + Lactose-6-phosphate = D-Glucose + 6-Phospho-D-galactose

Names: 6-phospho-beta-galactosidase; 6-phospho-lactosidase; 6PGALSZ; phosphpo-beta-galactosidase; rll_221
EC numbers: 3.2.1.85 (6-phospho-beta-galactosidase)
Source identifiers: BiGG 6PGALSZ, MetaCyc LACTOSE6P-HYDROXY-RXN, ModelSEED rxn10852, ModelSEED rxn11243
MetaNetX MNXR116015
